MNXR102571: Phosphatidylglycerol phosphate phosphatase (n-C18 2)

Reaction: Phosphatidylglycerol (dioctadec-9-12-dienoyl, n-C18 2) (MNXM147283) + phosphate (MNXM9) = Phosphatidylglycerophosphate (dioctadec-9-12-dienoyl, n-C18 2) (MNXM148432) + H2O (WATER)
Not balanced or not checked.
Compounds:
- Phosphatidylglycerol (dioctadec-9-12-dienoyl, n-C18 2) (MNXM147283; biggM:pg182_9_12)
- phosphate (MNXM9; chebi:43474), HO4P, charge -2, SMILES [H]OP(=O)([O-])[O-]
- Phosphatidylglycerophosphate (dioctadec-9-12-dienoyl, n-C18 2) (MNXM148432; biggM:pgp182_9_12)
- H2O (WATER; mnx:WATER), H2O, charge 0, SMILES [H]O[H]

The same reaction in each source database:
- BiGG PGPP182_9_12 (Phosphatidylglycerol phosphate phosphatase (n-C18 2)): Phosphate + Phosphatidylglycerol (dioctadec-9-12-dienoyl, n-C18 2) = H2O H2O + Phosphatidylglycerophosphate (dioctadec-9-12-dienoyl, n-C18 2)
